Possible Homo sapiens genes, matched automatically to the figure's text: GRM2, GRM1, GRM4, GRM6, GRM3, GRM5

Caption: General BMC reaction overview and detailed reaction pathways for different BMC types found in microbiome samples. (A) General encapsulated pathway scheme of metabolosomes. (B) Substrates, intermediates and products of the EUT, PDU, GRM, and PVM/PVM-like BMCs. Solid arrows indicate BMC-associated reactions. TMA: trimethylamine; TMAO: trimethylamine-N-oxide; TCA cycle, tricarboxylic acid cycle; DHAP, dihydroxyacetone phosphate.
Paper: A Survey of Bacterial Microcompartment Distribution in the Human Microbiome. Kunica Asija, et al. Front Microbiol. 2021;12:669024. PMC8156839, F1
Pathway figure: Survey of Bacterial Microcompartment Distribution in the Human Microbiome
